Gene list: TIFY_FAMILY
Species: Arabidopsis thaliana
Database: PlantGSEA
Description: tify family
Collection: other

Genes (18):
- AT4G14720 (TIFY domain/Divergent CCT motif family protein)
- JAZ1 (jasmonate-zim-domain protein 1)
- JAZ10 (jasmonate-zim-domain protein 10)
- JAZ11 (jasmonate-zim-domain protein 11)
- JAZ12 (jasmonate-zim-domain protein 12)
- JAZ3 (jasmonate-zim-domain protein 3)
- JAZ4 (jasmonate-zim-domain protein 4)
- JAZ5 (jasmonate-zim-domain protein 5)
- JAZ6 (jasmonate-zim-domain protein 6)
- JAZ7 (jasmonate-zim-domain protein 7)
- JAZ8 (jasmonate-zim-domain protein 8)
- PPD1
- TIFY10B (TIFY domain/Divergent CCT motif family protein)
- TIFY7 (TIFY domain/Divergent CCT motif family protein)
- TIFY8 (TIFY domain protein 8)
- ZIM (GATA-type zinc finger protein with TIFY domain-containing protein)
- ZML1 (ZIM-like 1)
- ZML2 (ZIM-LIKE 2)
